Organism: Homo sapiens

Regulation collected from pathway and interaction resources:
ATM (Serine-protein kinase ATM) acts on [this gene product] [SPIKE; PMID 17525332]
ATR (Serine/threonine-protein kinase ATR) acts on [this gene product] [SPIKE; PMID 18077418]
FBXW11 (F-box/WD repeat-containing protein 11) inhibits [this gene product] [SIGNOR; PMID 29179460]
GSK3B (Glycogen synthase kinase-3 beta) inhibits [this gene product] [PhosphoSite, REACH, SIGNOR, Sparser, iPTMnet; PMID 29179460]
AR (Androgen receptor) regulates transcription of [this gene product] [HTRIdb; PMID 20610535]
NR1I2 (Nuclear receptor subfamily 1 group I member 2) induces transcription of [this gene product] [HTRI, HTRIdb, DoRothEA confidence D; PMID 19129222]
Phosphorylation at Ser638 by GSK3B [PhosphoSite, REACH, SIGNOR, Sparser; PMID 29179460]

Intercellular roles and location: intracellular

Target: ZNF281
Identifier: Q9Y2X9
Protein name: Zinc finger protein 281